TEAD1 (Homo sapiens): relations recorded in Comparative Toxicogenomics Database
Pathway Commons computed the links between genes from records about chemicals. Many just mean that two genes share a chemical or a treatment in the cited papers.

TEAD1 has its expression controlled by INS [PMID 28628672].
TEAD1 has its state changed by AQP7 [PMID 11972053, 32406909]; AQP9 [PMID 11972053, 19341753, 32406909]; AS3MT [PMID 28537708, 32406909]; CTSL [PMID 23968587, 32406909]; GSTO1 [PMID 16930657, 32406909]; PNP [PMID 12928150, 19248796, 32406909]; SLCO1B1 [PMID 16479312, 32406909].
TEAD1 is affected by 3-isobutyl-1-methyl-7H-xanthine [PMID 28628672]; 4,4'-sulfonyldiphenol [PMID 28628672]; Arsenic [PMID 25304211]; CGP 52608 [PMID 28238834]; Delta(9)-tetrahydrocannabinol [PMID 29691375]; FR900359 [PMID 37730182]; aristolochic acid A [PMID 33212167]; arsenite(3-) [PMID 32406909]; benzo[a]pyrene [PMID 20106945, 21632981, 27901495]; benzo[a]pyrene diol epoxide I [PMID 19150397, 20018196]; bisphenol A [PMID 28628672, 31601247]; cisplatin [PMID 27392435]; copper(II) oxide [PMID 22077320]; copper(II) sulfate [PMID 19549813]; coumarin [PMID 35688186]; cyclosporin A [PMID 27989131]; dexamethasone [PMID 28628672]; fulvestrant [PMID 31601247]; geldanamycin [PMID 26705709]; indometacin [PMID 28628672]; perfluorooctane-1-sulfonic acid [PMID 27153767]; sirolimus [PMID 21245298]; sunitinib [PMID 31533062]; thimerosal [PMID 27188386]; trichostatin A [PMID 24935251].
TEAD1 is affected by valproic acid [PMID 23179753, 26272509]; vorinostat [PMID 27188386].
TEAD1 is in a complex with G3BP1; RORA.